# 4-hydroxy-3-methylbut-2-en-1-yl diphosphate synthase (ispG, b2515, UniProt P62620); also called 1-hydroxy-2-methyl-2-(E)-butenyl 4-diphosphate synthase, Protein gcpE, Protein E

Organism: Escherichia coli K-12 MG1655
EC: 1.17.7.3
General function: Involved in catalytic activity
Specific function: Converts 2C-methyl-D-erythritol 2,4-cyclodiphosphate (ME-2,4cPP) into 1-hydroxy-2-methyl-2-(E)-butenyl 4-diphosphate

## Pathways
Secondary metabolites: isoprenoid biosynthesis (nonmevalonate pathway) (PW000975); Secondary metabolites: methylerythritol phosphate and polyisoprenoid biosynthesis (PW000958)

## Reactions
2-C-Methyl-D-erythritol-2,4-cyclodiphosphate + 2 Reduced ferredoxin + Oxidized ferredoxin <=> 1-Hydroxy-2-methyl-2-butenyl 4-diphosphate + Water + 2 Oxidized ferredoxin + Reduced ferredoxin
2-C-Methyl-D-erythritol-2,4-cyclodiphosphate + 2 Flavodoxin reduced + Hydrogen ion => 2 flavodoxin semi oxidized + 1-Hydroxy-2-methyl-2-butenyl 4-diphosphate + Water

## Metabolites
1-Hydroxy-2-methyl-2-(E)-butenyl 4-diphosphate; 1-Hydroxy-2-methyl-2-butenyl 4-diphosphate; 2-C-Methyl-D-erythritol 2,4-cyclodiphosphate; 2-C-Methyl-D-erythritol-2,4-cyclodiphosphate; Hydrogen ion; Water

## Gene Ontology
Function: 4-hydroxy-3-methylbut-2-en-1-yl diphosphate synthase activity; binding; catalytic activity; cation binding; ion binding; iron ion binding; metal ion binding; oxidoreductase activity; oxidoreductase activity, acting on CH or CH2 groups; oxidoreductase activity, acting on CH or CH2 groups, with an iron-sulfur protein as acceptor; transition metal ion binding
Process: cellular lipid metabolic process; cellular metabolic process; isoprenoid biosynthetic process; isoprenoid metabolic process; lipid metabolic process; metabolic process; oxidation reduction; primary metabolic process; terpenoid biosynthetic process; terpenoid metabolic process

## References
PMID 11274098, PMID 1521767, PMID 9278503, PMID 11163766, PMID 2991272, PMID 16738553, PMID 11752431, PMID 12571359, PMID 12859972, PMID 12434382, PMID 9205837